Regulon: CadR-PbrR regulon
Species: Novosphingobium aromaticivorans DSM 12444
Database: RegPrecise 3
Biological process: Lead resistance; Cadmium resistance
Effector: Lead ion, (Pb2+); Cadmium, ion (Cd2+)
Regulator family: MerR
Regulator locus tag: Saro_2152
Regulog: CadR-PbrR - Sphingomonadales
Regulator type: Transcription factor
Regulation mode: activator
Size: 2 genes in 1 operons
Method: comparative genomics reconstruction; positions are relative to the first gene's start codon

Regulated operons:
- czcD-Saro_2150. Site: ACCCTGTAGTTGCTACAGGGT at -63 (score 4.6). Genes: czcD (Saro_2151): Co/Zn/Cd efflux protein; Saro_2150: hypothetical protein.
